butylbenzyl phthalate (part 2 of 2)
Rattus norvegicus, Comparative Toxicogenomics Database, MeSH C027561

- [diethyl phthalate co-treated with Diethylhexyl Phthalate co-treated with Dibutyl Phthalate co-treated with diisononyl phthalate co-treated with diisobutyl phthalate co-treated with butylbenzyl phthalate] results in increased expression of MIR184 mRNA (PMID 35762964)
- [diethyl phthalate co-treated with Diethylhexyl Phthalate co-treated with Dibutyl Phthalate co-treated with diisononyl phthalate co-treated with diisobutyl phthalate co-treated with butylbenzyl phthalate] results in decreased expression of MLLT11 mRNA (PMID 31199487)
- [diethyl phthalate co-treated with Diethylhexyl Phthalate co-treated with Dibutyl Phthalate co-treated with diisononyl phthalate co-treated with diisobutyl phthalate co-treated with butylbenzyl phthalate] results in decreased expression of NCS1 mRNA (PMID 31199487)
- [diethyl phthalate co-treated with Diethylhexyl Phthalate co-treated with Dibutyl Phthalate co-treated with diisononyl phthalate co-treated with diisobutyl phthalate co-treated with butylbenzyl phthalate] results in decreased expression of NDRG4 mRNA (PMID 31199487)
- [diethyl phthalate co-treated with Diethylhexyl Phthalate co-treated with Dibutyl Phthalate co-treated with diisononyl phthalate co-treated with diisobutyl phthalate co-treated with butylbenzyl phthalate] results in decreased expression of NEFH mRNA (PMID 31199487)
- [diethyl phthalate co-treated with Diethylhexyl Phthalate co-treated with Dibutyl Phthalate co-treated with diisononyl phthalate co-treated with diisobutyl phthalate co-treated with butylbenzyl phthalate] results in decreased expression of NEFL mRNA (PMID 31199487)
- [diethyl phthalate co-treated with Diethylhexyl Phthalate co-treated with Dibutyl Phthalate co-treated with diisononyl phthalate co-treated with diisobutyl phthalate co-treated with butylbenzyl phthalate] results in decreased expression of NELL1 mRNA (PMID 31199487)
- [diethyl phthalate co-treated with Diethylhexyl Phthalate co-treated with Dibutyl Phthalate co-treated with diisononyl phthalate co-treated with diisobutyl phthalate co-treated with butylbenzyl phthalate] results in decreased expression of NGFR mRNA (PMID 31199487)
- [diethyl phthalate co-treated with Diethylhexyl Phthalate co-treated with Dibutyl Phthalate co-treated with diisononyl phthalate co-treated with butylbenzyl phthalate] results in decreased expression of NPC1 mRNA (PMID 31240115)
- [diethyl phthalate co-treated with Diethylhexyl Phthalate co-treated with Dibutyl Phthalate co-treated with diisononyl phthalate co-treated with diisobutyl phthalate co-treated with butylbenzyl phthalate] results in decreased expression of NRXN2 mRNA (PMID 31199487)
- [diethyl phthalate co-treated with Diethylhexyl Phthalate co-treated with Dibutyl Phthalate co-treated with diisononyl phthalate co-treated with diisobutyl phthalate co-treated with butylbenzyl phthalate] results in decreased expression of NSG1 mRNA (PMID 31199487)
- [diethyl phthalate co-treated with Diethylhexyl Phthalate co-treated with Dibutyl Phthalate co-treated with diisononyl phthalate co-treated with diisobutyl phthalate co-treated with butylbenzyl phthalate] results in decreased expression of NSG2 mRNA (PMID 31199487)
- [diethyl phthalate co-treated with Diethylhexyl Phthalate co-treated with Dibutyl Phthalate co-treated with diisononyl phthalate co-treated with diisobutyl phthalate co-treated with butylbenzyl phthalate] results in decreased expression of OLFM1 mRNA (PMID 31199487)
- [diethyl phthalate co-treated with Diethylhexyl Phthalate co-treated with Dibutyl Phthalate co-treated with diisononyl phthalate co-treated with diisobutyl phthalate co-treated with butylbenzyl phthalate] results in decreased expression of PCP4 mRNA (PMID 31199487)
- [diethyl phthalate co-treated with Diethylhexyl Phthalate co-treated with Dibutyl Phthalate co-treated with diisononyl phthalate co-treated with diisobutyl phthalate co-treated with butylbenzyl phthalate] results in decreased expression of PLPPR3 mRNA (PMID 31199487)
- [diethyl phthalate co-treated with Diethylhexyl Phthalate co-treated with Dibutyl Phthalate co-treated with diisononyl phthalate co-treated with diisobutyl phthalate co-treated with butylbenzyl phthalate] results in decreased expression of PLS1 mRNA (PMID 31199487)
- [Dietary Fats co-treated with diethyl phthalate co-treated with Diethylhexyl Phthalate co-treated with Dibutyl Phthalate co-treated with diisononyl phthalate co-treated with diisobutyl phthalate co-treated with butylbenzyl phthalate] results in decreased expression of PPARG mRNA (PMID 30599393)
- [diethyl phthalate co-treated with Diethylhexyl Phthalate co-treated with Dibutyl Phthalate co-treated with diisononyl phthalate co-treated with diisobutyl phthalate co-treated with butylbenzyl phthalate] results in decreased expression of PPP2R2B mRNA (PMID 31199487)
- [diethyl phthalate co-treated with Diethylhexyl Phthalate co-treated with Dibutyl Phthalate co-treated with diisononyl phthalate co-treated with diisobutyl phthalate co-treated with butylbenzyl phthalate] results in decreased expression of PRIMA1 mRNA (PMID 31199487)
- [diethyl phthalate co-treated with Diethylhexyl Phthalate co-treated with Dibutyl Phthalate co-treated with diisononyl phthalate co-treated with diisobutyl phthalate co-treated with butylbenzyl phthalate] results in decreased expression of PRPH mRNA (PMID 31199487)
- [diethyl phthalate co-treated with Diethylhexyl Phthalate co-treated with Dibutyl Phthalate co-treated with diisononyl phthalate co-treated with diisobutyl phthalate co-treated with butylbenzyl phthalate] results in decreased expression of PTGES mRNA (PMID 31199487)
- [diethyl phthalate co-treated with Diethylhexyl Phthalate co-treated with Dibutyl Phthalate co-treated with diisononyl phthalate co-treated with diisobutyl phthalate co-treated with butylbenzyl phthalate] results in decreased expression of PTGR1 mRNA (PMID 31199487)
- [diethyl phthalate co-treated with Diethylhexyl Phthalate co-treated with Dibutyl Phthalate co-treated with diisononyl phthalate co-treated with diisobutyl phthalate co-treated with butylbenzyl phthalate] results in decreased expression of PTPRN mRNA (PMID 31199487)
- [diethyl phthalate co-treated with Diethylhexyl Phthalate co-treated with Dibutyl Phthalate co-treated with diisononyl phthalate co-treated with diisobutyl phthalate co-treated with butylbenzyl phthalate] results in decreased expression of QSOX1 mRNA (PMID 31199487)
- [diethyl phthalate co-treated with Diethylhexyl Phthalate co-treated with Dibutyl Phthalate co-treated with diisononyl phthalate co-treated with diisobutyl phthalate co-treated with butylbenzyl phthalate] results in decreased expression of RAB3B mRNA (PMID 31199487, 37690569)
- [diethyl phthalate co-treated with Diethylhexyl Phthalate co-treated with Dibutyl Phthalate co-treated with diisononyl phthalate co-treated with diisobutyl phthalate co-treated with butylbenzyl phthalate] results in decreased expression of RAB3B protein (PMID 37690569)
- [diethyl phthalate co-treated with Diethylhexyl Phthalate co-treated with Dibutyl Phthalate co-treated with diisononyl phthalate co-treated with diisobutyl phthalate co-treated with butylbenzyl phthalate] results in decreased expression of RAB6B mRNA (PMID 31199487, 37690569)
- [diethyl phthalate co-treated with Diethylhexyl Phthalate co-treated with Dibutyl Phthalate co-treated with diisononyl phthalate co-treated with diisobutyl phthalate co-treated with butylbenzyl phthalate] results in decreased expression of RAB6B protein (PMID 37690569)
- [diethyl phthalate co-treated with Diethylhexyl Phthalate co-treated with Dibutyl Phthalate co-treated with diisononyl phthalate co-treated with diisobutyl phthalate co-treated with butylbenzyl phthalate] results in decreased expression of RASSF4 mRNA (PMID 31199487)
- [diethyl phthalate co-treated with Diethylhexyl Phthalate co-treated with Dibutyl Phthalate co-treated with diisononyl phthalate co-treated with diisobutyl phthalate co-treated with butylbenzyl phthalate] results in decreased expression of RESP18 mRNA (PMID 31199487)
- [diethyl phthalate co-treated with Diethylhexyl Phthalate co-treated with Dibutyl Phthalate co-treated with diisononyl phthalate co-treated with diisobutyl phthalate co-treated with butylbenzyl phthalate] results in increased expression of RNF183 mRNA (PMID 31199487)
- [diethyl phthalate co-treated with Diethylhexyl Phthalate co-treated with Dibutyl Phthalate co-treated with diisononyl phthalate co-treated with diisobutyl phthalate co-treated with butylbenzyl phthalate] results in decreased expression of RTN1 mRNA (PMID 31199487)
- [diethyl phthalate co-treated with Diethylhexyl Phthalate co-treated with Dibutyl Phthalate co-treated with diisononyl phthalate co-treated with diisobutyl phthalate co-treated with butylbenzyl phthalate] results in decreased expression of RTN4R mRNA (PMID 31199487)
- [diethyl phthalate co-treated with Diethylhexyl Phthalate co-treated with Dibutyl Phthalate co-treated with diisononyl phthalate co-treated with butylbenzyl phthalate] results in increased expression of SCD mRNA (PMID 31240115)
- [diethyl phthalate co-treated with Diethylhexyl Phthalate co-treated with Dibutyl Phthalate co-treated with diisononyl phthalate co-treated with diisobutyl phthalate co-treated with butylbenzyl phthalate] results in decreased expression of SCG3 mRNA (PMID 31199487)
- [diethyl phthalate co-treated with Diethylhexyl Phthalate co-treated with Dibutyl Phthalate co-treated with diisononyl phthalate co-treated with diisobutyl phthalate co-treated with butylbenzyl phthalate] results in decreased expression of SCN3B mRNA (PMID 31199487)
- [diethyl phthalate co-treated with Diethylhexyl Phthalate co-treated with Dibutyl Phthalate co-treated with diisononyl phthalate co-treated with diisobutyl phthalate co-treated with butylbenzyl phthalate] results in decreased expression of SCRN1 mRNA (PMID 31199487)
- [diethyl phthalate co-treated with Diethylhexyl Phthalate co-treated with Dibutyl Phthalate co-treated with diisononyl phthalate co-treated with diisobutyl phthalate co-treated with butylbenzyl phthalate] results in decreased expression of SH3GL3 mRNA (PMID 31199487)
- [diethyl phthalate co-treated with Diethylhexyl Phthalate co-treated with Dibutyl Phthalate co-treated with diisononyl phthalate co-treated with diisobutyl phthalate co-treated with butylbenzyl phthalate] results in decreased expression of SH3TC2 mRNA (PMID 31199487)
- [diethyl phthalate co-treated with Diethylhexyl Phthalate co-treated with Dibutyl Phthalate co-treated with diisononyl phthalate co-treated with diisobutyl phthalate co-treated with butylbenzyl phthalate] results in decreased expression of SHC2 mRNA (PMID 31199487)
- [diethyl phthalate co-treated with Diethylhexyl Phthalate co-treated with Dibutyl Phthalate co-treated with diisononyl phthalate co-treated with diisobutyl phthalate co-treated with butylbenzyl phthalate] results in decreased expression of SLC13A2 mRNA (PMID 31199487)
- [Dietary Fats co-treated with diethyl phthalate co-treated with Diethylhexyl Phthalate co-treated with Dibutyl Phthalate co-treated with diisononyl phthalate co-treated with diisobutyl phthalate co-treated with butylbenzyl phthalate] results in increased expression of SLC27A4 mRNA (PMID 30599393)
- [diethyl phthalate co-treated with Diethylhexyl Phthalate co-treated with Dibutyl Phthalate co-treated with diisononyl phthalate co-treated with diisobutyl phthalate co-treated with butylbenzyl phthalate] results in decreased expression of SLC29A4 mRNA (PMID 31199487)
- [diethyl phthalate co-treated with Diethylhexyl Phthalate co-treated with Dibutyl Phthalate co-treated with diisononyl phthalate co-treated with diisobutyl phthalate co-treated with butylbenzyl phthalate] results in decreased expression of SLC5A7 mRNA (PMID 31199487)
- [diethyl phthalate co-treated with Diethylhexyl Phthalate co-treated with Dibutyl Phthalate co-treated with diisononyl phthalate co-treated with diisobutyl phthalate co-treated with butylbenzyl phthalate] results in decreased expression of SMIM24 mRNA (PMID 31199487)
- [diethyl phthalate co-treated with Diethylhexyl Phthalate co-treated with Dibutyl Phthalate co-treated with diisononyl phthalate co-treated with diisobutyl phthalate co-treated with butylbenzyl phthalate] results in decreased expression of SNHG11 mRNA (PMID 31199487)
- [4-vinyl-1-cyclohexene dioxide co-treated with butylbenzyl phthalate] results in decreased expression of SOHLH2 protein (PMID 29969652)
- 4-vinyl-1-cyclohexene dioxide inhibits the reaction [butylbenzyl phthalate results in increased expression of SOHLH2 mRNA] (PMID 29969652)
- [diethyl phthalate co-treated with Diethylhexyl Phthalate co-treated with Dibutyl Phthalate co-treated with diisononyl phthalate co-treated with butylbenzyl phthalate] results in decreased expression of and affects the methylation of SREBF1 mRNA (PMID 31240115)
- [diethyl phthalate co-treated with Diethylhexyl Phthalate co-treated with Dibutyl Phthalate co-treated with diisononyl phthalate co-treated with butylbenzyl phthalate] results in increased expression of and results in increased methylation of SREBF2 mRNA (PMID 31240115)
- [diethyl phthalate co-treated with Diethylhexyl Phthalate co-treated with Dibutyl Phthalate co-treated with diisononyl phthalate co-treated with diisobutyl phthalate co-treated with butylbenzyl phthalate] results in increased expression of STAR mRNA (PMID 35762964)
- [diisobutyl phthalate co-treated with Dibutyl Phthalate co-treated with butylbenzyl phthalate co-treated with Diethylhexyl Phthalate co-treated with diisononyl phthalate] results in decreased expression of STAR mRNA (PMID 37788136)
- [diethyl phthalate co-treated with Diethylhexyl Phthalate co-treated with Dibutyl Phthalate co-treated with diisononyl phthalate co-treated with diisobutyl phthalate co-treated with butylbenzyl phthalate] results in decreased expression of STK32C mRNA (PMID 31199487)
- [diethyl phthalate co-treated with Diethylhexyl Phthalate co-treated with Dibutyl Phthalate co-treated with diisononyl phthalate co-treated with diisobutyl phthalate co-treated with butylbenzyl phthalate] results in decreased expression of STMN4 mRNA (PMID 31199487)
- [diethyl phthalate co-treated with Diethylhexyl Phthalate co-treated with Dibutyl Phthalate co-treated with diisononyl phthalate co-treated with diisobutyl phthalate co-treated with butylbenzyl phthalate] results in decreased expression of SYT11 mRNA (PMID 31199487)
- [diethyl phthalate co-treated with Diethylhexyl Phthalate co-treated with Dibutyl Phthalate co-treated with diisononyl phthalate co-treated with diisobutyl phthalate co-treated with butylbenzyl phthalate] results in decreased expression of SYT5 mRNA (PMID 31199487)
- [diethyl phthalate co-treated with Diethylhexyl Phthalate co-treated with Dibutyl Phthalate co-treated with diisononyl phthalate co-treated with diisobutyl phthalate co-treated with butylbenzyl phthalate] results in decreased expression of TBX2 mRNA (PMID 31199487)
- [diethyl phthalate co-treated with Diethylhexyl Phthalate co-treated with Dibutyl Phthalate co-treated with diisononyl phthalate co-treated with diisobutyl phthalate co-treated with butylbenzyl phthalate] results in decreased expression of TCF23 mRNA (PMID 31199487)
- [diethyl phthalate co-treated with Diethylhexyl Phthalate co-treated with Dibutyl Phthalate co-treated with diisononyl phthalate co-treated with diisobutyl phthalate co-treated with butylbenzyl phthalate] results in decreased expression of TCTE1 mRNA (PMID 31199487)
- [diethyl phthalate co-treated with Diethylhexyl Phthalate co-treated with Dibutyl Phthalate co-treated with diisononyl phthalate co-treated with diisobutyl phthalate co-treated with butylbenzyl phthalate] results in decreased expression of TMEFF2 mRNA (PMID 31199487)
- [diethyl phthalate co-treated with Diethylhexyl Phthalate co-treated with Dibutyl Phthalate co-treated with diisononyl phthalate co-treated with diisobutyl phthalate co-treated with butylbenzyl phthalate] results in decreased expression of TMEM130 mRNA (PMID 31199487)
- [diethyl phthalate co-treated with Diethylhexyl Phthalate co-treated with Dibutyl Phthalate co-treated with diisononyl phthalate co-treated with diisobutyl phthalate co-treated with butylbenzyl phthalate] results in decreased expression of TMEM35A mRNA (PMID 31199487)
- [diethyl phthalate co-treated with Diethylhexyl Phthalate co-treated with Dibutyl Phthalate co-treated with diisononyl phthalate co-treated with diisobutyl phthalate co-treated with butylbenzyl phthalate] results in decreased expression of TMEM63C mRNA (PMID 31199487)
- [diethyl phthalate co-treated with Diethylhexyl Phthalate co-treated with Dibutyl Phthalate co-treated with diisononyl phthalate co-treated with diisobutyl phthalate co-treated with butylbenzyl phthalate] results in decreased expression of TRPC6 mRNA (PMID 31199487)
- [diethyl phthalate co-treated with Diethylhexyl Phthalate co-treated with Dibutyl Phthalate co-treated with diisononyl phthalate co-treated with diisobutyl phthalate co-treated with butylbenzyl phthalate] results in decreased expression of TTYH1 mRNA (PMID 31199487)
- [diethyl phthalate co-treated with Diethylhexyl Phthalate co-treated with Dibutyl Phthalate co-treated with diisononyl phthalate co-treated with diisobutyl phthalate co-treated with butylbenzyl phthalate] affects the expression of TUBB2B protein (PMID 37690569)
- [diethyl phthalate co-treated with Diethylhexyl Phthalate co-treated with Dibutyl Phthalate co-treated with diisononyl phthalate co-treated with diisobutyl phthalate co-treated with butylbenzyl phthalate] results in decreased expression of TUBB2B mRNA (PMID 31199487, 37690569)
- [diethyl phthalate co-treated with Diethylhexyl Phthalate co-treated with Dibutyl Phthalate co-treated with diisononyl phthalate co-treated with diisobutyl phthalate co-treated with butylbenzyl phthalate] affects the expression of TUBB3 protein (PMID 37690569)
- [diethyl phthalate co-treated with Diethylhexyl Phthalate co-treated with Dibutyl Phthalate co-treated with diisononyl phthalate co-treated with diisobutyl phthalate co-treated with butylbenzyl phthalate] results in decreased expression of TUBB3 mRNA (PMID 31199487)
- [diethyl phthalate co-treated with Diethylhexyl Phthalate co-treated with Dibutyl Phthalate co-treated with diisononyl phthalate co-treated with diisobutyl phthalate co-treated with butylbenzyl phthalate] affects the expression of TUBB4A protein (PMID 37690569)
- [diethyl phthalate co-treated with Diethylhexyl Phthalate co-treated with Dibutyl Phthalate co-treated with diisononyl phthalate co-treated with diisobutyl phthalate co-treated with butylbenzyl phthalate] results in decreased expression of TUBB4A mRNA (PMID 31199487, 37690569)
- [diethyl phthalate co-treated with Diethylhexyl Phthalate co-treated with Dibutyl Phthalate co-treated with diisononyl phthalate co-treated with diisobutyl phthalate co-treated with butylbenzyl phthalate] results in decreased expression of UBASH3B mRNA (PMID 31199487)
- [diethyl phthalate co-treated with Diethylhexyl Phthalate co-treated with Dibutyl Phthalate co-treated with diisononyl phthalate co-treated with diisobutyl phthalate co-treated with butylbenzyl phthalate] results in decreased expression of UBXN11 mRNA (PMID 31199487, 37690569)
- [diethyl phthalate co-treated with Diethylhexyl Phthalate co-treated with Dibutyl Phthalate co-treated with diisononyl phthalate co-treated with diisobutyl phthalate co-treated with butylbenzyl phthalate] results in decreased expression of WNT6 mRNA (PMID 31199487)
- [diethyl phthalate co-treated with Diethylhexyl Phthalate co-treated with Dibutyl Phthalate co-treated with diisononyl phthalate co-treated with diisobutyl phthalate co-treated with butylbenzyl phthalate] results in decreased expression of WNT9B mRNA (PMID 31199487)
- [diethyl phthalate co-treated with Diethylhexyl Phthalate co-treated with Dibutyl Phthalate co-treated with diisononyl phthalate co-treated with diisobutyl phthalate co-treated with butylbenzyl phthalate] results in decreased expression of WT1 mRNA (PMID 31199487)
- [diethyl phthalate co-treated with Diethylhexyl Phthalate co-treated with Dibutyl Phthalate co-treated with diisononyl phthalate co-treated with diisobutyl phthalate co-treated with butylbenzyl phthalate] results in decreased expression of ZCCHC12 mRNA (PMID 31199487)
- [diethyl phthalate co-treated with Diethylhexyl Phthalate co-treated with Dibutyl Phthalate co-treated with diisononyl phthalate co-treated with diisobutyl phthalate co-treated with butylbenzyl phthalate] results in increased expression of ZFAT mRNA (PMID 31199487)
- [diethyl phthalate co-treated with Diethylhexyl Phthalate co-treated with Dibutyl Phthalate co-treated with diisononyl phthalate co-treated with diisobutyl phthalate co-treated with butylbenzyl phthalate] results in decreased expression of ZP2 mRNA (PMID 31199487)

Effects on cell and tissue processes:
- butylbenzyl phthalate results in increased cell population proliferation, in Leydig Cells (PMID 31319113)
- butylbenzyl phthalate results in increased cell population proliferation, in Mammary Glands, Animal (PMID 21241498)
- [Diethylhexyl Phthalate co-treated with diethyl phthalate co-treated with diisobutyl phthalate co-treated with butylbenzyl phthalate co-treated with diisononyl phthalate co-treated with Dibutyl Phthalate] results in increased cell population proliferation, in Mammary Glands, Animal, Epithelial Cells (PMID 34428494)
- [diisobutyl phthalate co-treated with Dibutyl Phthalate co-treated with butylbenzyl phthalate co-treated with Diethylhexyl Phthalate co-treated with diisononyl phthalate] affects developmental process involved in reproduction (PMID 37788136)
- [diisobutyl phthalate co-treated with Dibutyl Phthalate co-treated with butylbenzyl phthalate co-treated with Diethylhexyl Phthalate co-treated with diisononyl phthalate] affects germ cell development, in Embryo, Mammalian, Testis (PMID 37788136)
- butylbenzyl phthalate affects mammary gland epithelium development, in Mammary Glands, Animal (PMID 21241498)
- [butylbenzyl phthalate affects mammary gland morphogenesis] which affects mammary gland epithelium development, in Mammary Glands, Animal (PMID 21241498)
- butylbenzyl phthalate affects mammary gland morphogenesis, in Mammary Glands, Animal (PMID 21241498)
- [Zeranol co-treated with butylbenzyl phthalate] results in increased negative regulation of estradiol secretion, in Blood, Serum (PMID 35163327)
- [[diisobutyl phthalate co-treated with Dibutyl Phthalate co-treated with butylbenzyl phthalate co-treated with Diethylhexyl Phthalate co-treated with diisononyl phthalate] results in increased negative regulation of testosterone biosynthetic process] which results in decreased abundance of Testosterone, in Embryo, Mammalian, Testis (PMID 37788136)
- [diisobutyl phthalate co-treated with Dibutyl Phthalate co-treated with butylbenzyl phthalate co-treated with Diethylhexyl Phthalate co-treated with diisononyl phthalate] affects nipple development, in Mammary Glands, Animal (PMID 37788136)
- [4-vinyl-1-cyclohexene dioxide co-treated with butylbenzyl phthalate] affects ovarian follicle development, in Ovarian Follicle (PMID 29969652)
- butylbenzyl phthalate affects ovarian follicle development, in Ovarian Follicle (PMID 29969652)
- [diethyl phthalate co-treated with Diethylhexyl Phthalate co-treated with Dibutyl Phthalate co-treated with diisononyl phthalate co-treated with diisobutyl phthalate co-treated with butylbenzyl phthalate] results in decreased ovarian follicle development, in Ovarian Follicle (PMID 35762964)
- [4-vinyl-1-cyclohexene dioxide co-treated with butylbenzyl phthalate] affects ovulation cycle process, in Vagina (PMID 29969652)
- butylbenzyl phthalate affects ovulation cycle process, in Vagina (PMID 29969652)
- [diethyl phthalate co-treated with Diethylhexyl Phthalate co-treated with Dibutyl Phthalate co-treated with diisononyl phthalate co-treated with diisobutyl phthalate co-treated with butylbenzyl phthalate] results in increased positive regulation of inflammatory response, in Prostate (PMID 31199487)
- [diethyl phthalate co-treated with Diethylhexyl Phthalate co-treated with Dibutyl Phthalate co-treated with diisononyl phthalate co-treated with diisobutyl phthalate co-treated with butylbenzyl phthalate] results in decreased prostate gland morphogenesis, in Prostate (PMID 31199487)
- [diisobutyl phthalate co-treated with Dibutyl Phthalate co-treated with butylbenzyl phthalate co-treated with Diethylhexyl Phthalate co-treated with diisononyl phthalate] results in decreased reproductive system development, in Genitalia (PMID 37788136)
- [Methylnitrosourea results in increased response to chemical] results in increased susceptibility to [Diethylhexyl Phthalate co-treated with diethyl phthalate co-treated with Dibutyl Phthalate co-treated with diisobutyl phthalate co-treated with butylbenzyl phthalate co-treated with diisononyl phthalate], in Mammary Glands, Animal (PMID 34428494)
- [diethyl phthalate co-treated with Diethylhexyl Phthalate co-treated with Dibutyl Phthalate co-treated with diisononyl phthalate co-treated with diisobutyl phthalate co-treated with butylbenzyl phthalate] results in decreased steroid biosynthetic process, in Blood (PMID 35762964)
- butylbenzyl phthalate affects testosterone biosynthetic process, in Serum (PMID 31319113)
- butylbenzyl phthalate affects testosterone biosynthetic process, in Fetus, Testis (PMID 33983380)
- [butylbenzyl phthalate affects testosterone biosynthetic process] which results in decreased abundance of Testosterone, in Fetus, Testis (PMID 33983380)
- [diethyl phthalate co-treated with Diethylhexyl Phthalate co-treated with Dibutyl Phthalate co-treated with diisononyl phthalate co-treated with diisobutyl phthalate co-treated with butylbenzyl phthalate] results in decreased testosterone secretion, in Plasma (PMID 31199487)
